# isoleucine 2-epimerase
EC 5.1.1.21
Class: Isomerases > Racemases and epimerases > Acting on amino acids and derivatives
Systematic name: isoleucine 2-epimerase
Also called: BCAA racemase

## Reaction
- L-isoleucine = D-allo-isoleucine

## Reactions in KEGG
- L-Isoleucine <=> D-allo-Isoleucine (R11078)

## Substrates
- L-isoleucine

## Products
- D-allo-isoleucine

## Comment
- A pyridoxal phosphate protein. The enzyme, characterized from the bacterium Lactobacillus buchneri, specifically catalyses racemization of nonpolar amino acids at the C-2 position.

## Orthologs
- isoleucine 2-epimerase (K20708)

## History
- EC 5.1.1.21 created 2015

## References
- Mutaguchi Y et al. Identification, purification, and characterization of a novel amino acid racemase, isoleucine 2-epimerase, from Lactobacillus species. J Bacteriol 195:5207-15 (2013) PMID:24039265
